NADH to cytochrome bd oxidase electron transfer I

Organisms with evidence: Synechococcus elongatus PCC 7942 = FACHB-805, Escherichia coli K-12, Escherichia coli str. K-12 substr. MG1655
Source: MetaCyc

Steps:
1. 5 H+ + NADH + a ubiquinone <=> 4 H+ [out] + NAD+ + an ubiquinol (EC 7.1.1.2; NADH-DEHYDROG-A-RXN)
   enzyme: proton-translocating NADH-quinone oxidoreductase [Synechococcus elongatus], encoded by cupS (Q8VPV6) + cupA (Q8VPV7) + ndhF3 (Q8VPV9) + ndhD3 (Q31LE7)
2. 2 ubiquinol + oxygen + 4 H+ => 2 ubiquinone + 4 H+ [out] + 2 H2O (EC 7.1.1.7; RXN0-5266)
   enzyme: cytochrome bd-II terminal oxidase [Escherichia coli], encoded by appC (b0978) + appB (b0979)
   enzyme: cytochrome bd-I ubiquinol oxidase [Escherichia coli], encoded by cydA (b0733) + cydB (b0734) + cydX (b4515); cofactors: heme d, protoheme; activated by a phospholipid; inhibited by nitric oxide (competitive), potassium cyanide, a gramicidin, piericidin A, hydroxylamine, microcin J25, hydroxyquinoline N oxide, azide; located in inner membrane (sensu Gram-negative Bacteria)

Genes (9): cupS, cupA, ndhF3, ndhD3, appC, appB, cydA, cydB, cydX

Identifier: PWY0-1334
Pathway class: Aerobic Respiration; Electron Transfer Chains
Expected taxonomic range: Metazoa; Bacteria
Key reactions: cytochrome bd-I ubiquinol oxidase; NADH:ubiquinone oxidoreductase (H+-transporting)
